Pathway figure: Detailed analysis of the 13 out of the 23 screened genes in “monoamine GPCRs” pathway
Paper: A Network-Based Approach to Explore the Mechanisms of Uncaria Alkaloids in Treating Hypertension and Alleviating Alzheimer’s Disease. Wenyong Wu, et al. Int J Mol Sci. 2020 Mar;21(5):1766. PMC7084279, F7
Text mining of the figure suggests these Homo sapiens genes: DRD1, HTR1A, ADRA1A, HRH1, CHRM1, DRD2, HTR1B, HRH2, CHRM2, DRD3, HTR1D, CHRM3, DRD4, HTR1E, CHRM4, DRD5, HTR1F, CHRM5, HTR2A, HTR2B, ADRB1, HTR2C, ADRB2, HTR4, ADRB3, HTR5A, HTR6, HTR7
Text mining of the figure suggests these Mus musculus genes: Drd1, Htr1a, Adra1a, Hrh1, Chrm1, Drd2, Htr1b, Adra1b, Hrh2, Chrm2, Drd3, Htr1d, Chrm3, Drd4, Htr1e, Adra2a, Chrm4, Drd5, Htr1f, Adra2b, Chrm5, Htr2a, Adra2c, Htr2b, Adrb1, Htr2c, Adrb2, Htr4, Adrb3, Htr5a, Htr5b, Htr6, Htr7, gs, Gs

Caption: Detailed analysis of the 13 out of the 23 screened genes in “monoamine GPCRs” pathway. The 13 genes are highlighted, and they are distributed in categories of adrenergic receptors, dopamine receptors, serotonin receptors, and muscarinic acetylcholine receptors, but not in histamine receptors. Arrows: blue, Gs pathway; orange, Gi/Go pathway; green, Gq/G11 pathway.
